iACB23LX: Novel high-quality model of A. baumannii ATCC 17978 (BioModels MODEL2309120001): Biosynthesis of cofactors
Organism: Acinetobacter baumannii ATCC 17978
117 reactions and 109 genes.

1. 4 Hydroxyphenylpyruvateoxygen oxidoreductase (34HPPOR), EC 1.13.11.27
   3-(4-Hydroxyphenyl)pyruvate + O2 -> CO2 + Homogentisate  (cytosol)
   Genes: YP_001086409.1

2. 4-amino-4-deoxychorismate synthase (ADCS), EC 2.6.1.85
   Chorismate + L-Glutamine -> 4-amino-4-deoxychorismate + L-Glutamate  (cytosol)
   Genes: YP_001085549.1

3. 4-aminobenzoate synthase (ADCL), EC 4.1.3.38
   4-amino-4-deoxychorismate -> 4-Aminobenzoate + H+ + Pyruvate  (cytosol)
   Genes: YP_001083735.1

4. Dihydropteroate synthase (DHPS)
   2 Amino 4 hydroxy 6 hydroxymethyl 7 8 dihydropteridine + 4-Aminobenzoate -> Dihydropteroate + H2O  (cytosol)
   Genes: YP_001083725.1 or YP_001085695.1

5. Dihydrofolate synthase (DHFS), EC 6.3.2.12, 6.3.2.17
   ATP + Dihydropteroate + L-Glutamate -> ADP + 7,8-Dihydrofolate + H+ + Phosphate  (cytosol)
   Genes: YP_001085876.1

6. Dihydrofolate reductase (DHFR), EC 1.5.1.3
   7,8-Dihydrofolate + H+ + Nicotinamide adenine dinucleotide phosphate - reduced <-> Nicotinamide adenine dinucleotide phosphate + 5,6,7,8-Tetrahydrofolate  (cytosol)
   Genes: YP_001083514.1

7. Glycine hydroxymethyltransferase, reversible (GHMT2r), EC 2.1.2.1
   L-Serine + 5,6,7,8-Tetrahydrofolate <-> Glycine + H2O + 5,10-Methylenetetrahydrofolate  (cytosol)
   Genes: YP_001084099.1 or YP_001084223.1

8. Glutathione synthetase (GTHS), EC 6.3.2.3
   ATP + Gamma-L-Glutamyl-L-cysteine + Glycine -> ADP + Reduced glutathione + H+ + Phosphate  (cytosol)
   Genes: YP_001086328.1

9. 3-methyl-2-oxobutanoate hydroxymethyltransferase (MOHMT), EC 2.1.2.11
   3-Methyl-2-oxobutanoate + H2O + 5,10-Methylenetetrahydrofolate -> 2-Dehydropantoate + 5,6,7,8-Tetrahydrofolate  (cytosol)
   Genes: YP_001083638.1

10. 2-dehydropantoate 2-reductase (DPR), EC 1.1.1.169
   2-Dehydropantoate + H+ + Nicotinamide adenine dinucleotide phosphate - reduced -> Nicotinamide adenine dinucleotide phosphate + (R)-Pantoate  (cytosol)
   Genes: YP_001083600.1

11. Pantoate---beta-alanine ligase (PBAL), EC 6.3.2.1
   Beta-Alanine + ATP + (R)-Pantoate -> AMP + H+ + (R)-Pantothenate + Diphosphate  (cytosol)
   Genes: YP_001083640.1

12. Pantothenate kinase (PNTK), EC 2.7.1.33
   ATP + (R)-Pantothenate -> D-4'-Phosphopantothenate + ADP + H+  (cytosol)
   Genes: YP_001083833.1

13. Phosphopantothenate-cysteine ligase (PPNCL2), EC 6.3.2.5
   D-4'-Phosphopantothenate + CTP + L-Cysteine -> N-((R)-4-Phosphopantothenoyl)-L-cysteine + CMP + H+ + Diphosphate  (cytosol)
   Genes: YP_001085924.1

14. Phosphopantothenoylcysteine decarboxylase (PPCDC), EC 4.1.1.36
   N-((R)-4-Phosphopantothenoyl)-L-cysteine + H+ -> CO2 + Pantetheine 4'-phosphate  (cytosol)
   Genes: YP_001085924.1

15. Pantetheine-phosphate adenylyltransferase (PTPATi), EC 2.7.7.3
   ATP + H+ + Pantetheine 4'-phosphate -> Dephospho-CoA + Diphosphate  (cytosol)
   Genes: YP_001083881.1

16. Dephospho-CoA kinase (DPCOAK), EC 2.7.1.24
   ATP + Dephospho-CoA -> ADP + Coenzyme A + H+  (cytosol)
   Genes: YP_001083392.1

17. Methylenetetrahydrofolate dehydrogenase (NADP) (MTHFD), EC 1.5.1.5
   5,10-Methylenetetrahydrofolate + Nicotinamide adenine dinucleotide phosphate <-> 5,10-Methenyltetrahydrofolate + Nicotinamide adenine dinucleotide phosphate - reduced  (cytosol)
   Genes: YP_001085692.1

18. Methenyltetrahydrofolate cyclohydrolase (MTHFC), EC 1.5.1.15, 3.5.4.9
   H2O + 5,10-Methenyltetrahydrofolate <-> 10-Formyltetrahydrofolate + H+  (cytosol)
   Genes: YP_001085692.1

19. Methenyltetrahydrofolate cyclohydrolase (MTHFC_1), EC 1.5.1.15, 3.5.4.9
   H2O + 5,10-Methenyltetrahydrofolate -> 10-Formyltetrahydrofolate + H+  (cytosol)
   Genes: YP_001085692.1

20. Dihydrofolate reductase (NAD+) (DHFR2i), EC 1.5.1.3
   7,8-Dihydrofolate + H+ + Nicotinamide adenine dinucleotide - reduced -> Nicotinamide adenine dinucleotide + 5,6,7,8-Tetrahydrofolate  (cytosol)
   Genes: YP_001083514.1

21. Dihydropteroate synthase (DHPS2), EC 2.5.1.15
   4-Aminobenzoate + 6-hydroxymethyl-dihydropterin pyrophosphate -> Dihydropteroate + Diphosphate  (cytosol)
   Genes: YP_001085695.1 and YP_001083725.1

22. Gamma-glutamylcysteine synthetase (GLUCYS), EC 6.3.2.2
   ATP + L-Cysteine + L-Glutamate -> ADP + Gamma-L-Glutamyl-L-cysteine + H+ + Phosphate  (cytosol)
   Genes: YP_001086357.1

23. Glutamyl-tRNA synthetase (GLUTRS), EC 6.1.1.17, 6.1.1.24
   ATP + L-Glutamate + TRNA (Glu) -> AMP + L-Glutamyl-tRNA(Glu) + Diphosphate  (cytosol)
   Genes: YP_001083324.1 or YP_001086205.1

24. Glutamyl-tRNA reductase (GLUTRR), EC 1.2.1.70
   L-Glutamyl-tRNA(Glu) + H+ + Nicotinamide adenine dinucleotide phosphate - reduced -> L-Glutamate 1-semialdehyde + Nicotinamide adenine dinucleotide phosphate + TRNA (Glu)  (cytosol)
   Genes: YP_001083873.2

25. Glutamate-1-semialdehyde aminotransferase (G1SAT), EC 5.4.3.8
   L-Glutamate 1-semialdehyde <-> 5-Amino-4-oxopentanoate  (cytosol)
   Genes: YP_001085484.1

26. Porphobilinogen synthase (PPBNGS), EC 4.2.1.24
   2 5-Amino-4-oxopentanoate -> 2 H2O + H+ + Porphobilinogen  (cytosol)
   Genes: YP_001083940.1

27. Hydroxymethylbilane synthase (HMBS), EC 2.5.1.61, 4.3.1.8
   H2O + 4 Porphobilinogen -> Hydroxymethylbilane + 4 Ammonium  (cytosol)
   Genes: YP_001083339.1

28. Uroporphyrinogen-III synthase (UPP3S), EC 4.2.1.75
   Hydroxymethylbilane -> H2O + Uroporphyrinogen III  (cytosol)
   Genes: YP_001083340.1

29. Uroporphyrinogen methyltransferase (UPP3MT), EC 2.1.1.107
   2 S-Adenosyl-L-methionine + Uroporphyrinogen III -> 2 S-Adenosyl-L-homocysteine + Dihydrosirohydrochlorin + H+  (cytosol)
   Genes: YP_001085712.1

30. Uroporphyrinogen decarboxylase (uroporphyrinogen III) (UPPDC1), EC 4.1.1.37
   4 H+ + Uroporphyrinogen III -> 4 CO2 + Coproporphyrinogen III  (cytosol)
   Genes: YP_001085391.1

31. Coproporphyrinogen oxidase (O2 required) (CPPPGO), EC 1.3.3.3
   Coproporphyrinogen III + 2 H+ + O2 -> 2 CO2 + 2 H2O + Protoporphyrinogen IX  (cytosol)
   Genes: YP_001086028.1 or YP_001086107.1

32. Protoporphyrinogen oxidase (aerobic) (PPPGO), EC 1.3.3.4
   1.5 O2 + Protoporphyrinogen IX -> 3 H2O + Protoporphyrin  (cytosol)
   Genes: YP_001083896.1 or YP_001084722.1

33. Ferrochelatase (FCLT), EC 4.99.1.1
   Fe2+ + Protoporphyrin -> 2 H+ + Protoheme C34H30FeN4O4  (cytosol)
   Genes: YP_001083226.1 or YP_001083443.1

34. Heme O synthase (HEMEOS), EC 2.5.1.-
   Farnesyl diphosphate + H2O + Protoheme C34H30FeN4O4 -> Heme O C49H56FeN4O5 + Diphosphate  (cytosol)
   Genes: YP_001085199.1

35. R12605
   Protoporphyrinogen IX + 3 Acceptor; -> Protoporphyrin + 3 Reduced acceptor;  (cytosol)

36. Oxygen Independent coproporphyrinogen-III oxidase (CPPPGO2), EC 1.3.98.3, 1.3.99.22
   2 S-Adenosyl-L-methionine + Coproporphyrinogen III -> 2 CO2 + 2 5'-Deoxyadenosine + 2 L-Methionine + Protoporphyrinogen IX  (cytosol)
   Genes: YP_001083458.1

37. Methionine adenosyltransferase (METAT), EC 2.5.1.6
   ATP + H2O + L-Methionine -> S-Adenosyl-L-methionine + Phosphate + Diphosphate  (cytosol)
   Genes: YP_001084548.1

38. Adenosylmethionine-8-amino-7-oxononanoate transaminase (AMAOTr), EC 2.6.1.62
   8-Amino-7-oxononanoate + S-Adenosyl-L-methionine <-> S-Adenosyl-4-methylthio-2-oxobutanoate + 7,8-Diaminononanoate  (cytosol)
   Genes: YP_001083846.1

39. Dethiobiotin synthase (DBTS), EC 6.3.3.3
   ATP + CO2 + 7,8-Diaminononanoate -> ADP + Dethiobiotin + 3 H+ + Phosphate  (cytosol)
   Genes: YP_001083849.1

40. 5-amino-1-(5-phospho-D-ribosyl)imidazole formate-lyase (decarboxylating, 4-amino-2-methyl-5-phosphomethylpyrimidine-forming) (R03472)
   5-amino-1-(5-phospho-D-ribosyl)imidazole + S-Adenosyl-L-methionine -> 4-Amino-2-methyl-5-phosphomethylpyrimidine + 5'-Deoxyadenosine + L-Methionine + Formate + Carbon monoxide + 4 H+  (cytosol)
   Genes: YP_001083328.1

41. Phosphomethylpyrimidine kinase (PMPK), EC 2.7.4.7
   4-Amino-2-methyl-5-phosphomethylpyrimidine + ATP + H+ -> 2-Methyl-4-amino-5-hydroxymethylpyrimidine diphosphate + ADP  (cytosol)
   Genes: YP_001083861.1

42. Thiamine-phosphate diphosphorylase (TMPPP), EC 2.5.1.3
   2-Methyl-4-amino-5-hydroxymethylpyrimidine diphosphate + 4-Methyl-5-(2-phosphoethyl)-thiazole -> Diphosphate + Thiamin monophosphate  (cytosol)
   Genes: YP_001085485.1

43. Thiamine-phosphate kinase (TMPK), EC 2.7.4.16
   ATP + Thiamin monophosphate -> ADP + Thiamine diphosphate  (cytosol)
   Genes: YP_001086382.1

44. O-Phospho-4-hydroxy-L-threonine:2-oxoglutarate aminotransferase (OHPBAT), EC 2.6.1.52
   L-Glutamate + 2-Oxo-3-hydroxy-4-phosphobutanoate <-> 2-Oxoglutarate + O-Phospho-4-hydroxy-L-threonine  (cytosol)
   Genes: YP_001085636.2

45. Valine transaminase (VALTA), EC 2.6.1.42, 2.6.1.6
   2-Oxoglutarate + L-Valine <-> 3-Methyl-2-oxobutanoate + L-Glutamate  (cytosol)
   Genes: YP_001086008.1

46. NAD-dependent threonine 4-phosphate dehydrogenase (R05681)
   O-Phospho-4-hydroxy-L-threonine + Nicotinamide adenine dinucleotide + H+ -> 2-Amino-3-oxo-4-phosphonooxybutyrate; + Nicotinamide adenine dinucleotide - reduced  (cytosol)
   Genes: YP_001086002.1

47. rxn05116 (R07406)
   2-Amino-3-oxo-4-phosphonooxybutyrate; -> 3-Amino-2-oxopropyl phosphate; + CO2  (cytosol)
   Genes: YP_001086002.1

48. pyridoxine 5'-phosphate synthase (R05838)
   3-Amino-2-oxopropyl phosphate; + 1-deoxy-D-xylulose 5-phosphate -> Pyridoxine 5'-phosphate + Phosphate + 2 H2O + 2 H+  (cytosol)
   Genes: YP_001085535.1

49. Pyridoxine 5'-phosphate oxidase (PDX5POi), EC 1.4.3.5
   O2 + Pyridoxine 5'-phosphate -> Hydrogen peroxide + Pyridoxal 5'-phosphate  (cytosol)
   Genes: YP_001086310.1

50. Adenylate kinase (ADK1), EC 2.7.4.3
   AMP + ATP <-> 2 ADP  (cytosol)
   Genes: YP_001084057.1

51. Adenosyl cobinamide kinase (ADOCBIK), EC 2.7.1.156
   Adenosyl cobinamide + ATP -> Adenosyl cobinamide phosphate + ADP + H+  (cytosol)
   Genes: YP_001084688.1

52. Adenosyl cobinamide phosphate guanyltransferase (ACBIPGT), EC 2.7.7.62
   Adenosyl cobinamide phosphate + GTP + H+ -> Adenosine-GDP-cobinamide + Diphosphate  (cytosol)
   Genes: YP_001084688.1

53. Adenosylcobalamin 5'-phosphate synthase (ADOCBLS), EC 2.7.8.26
   Adenosine-GDP-cobinamide + N1-(alpha-D-ribosyl)-5,6-dimethylbenzimidazole -> Adenosylcobalamin + GMP + H+  (cytosol)
   Genes: YP_001084692.1

54. Adenylosuccinate synthase (ADSS), EC 6.3.4.4
   L-Aspartate + GTP + IMP -> N6-(1,2-Dicarboxyethyl)-AMP + GDP + 2 H+ + Phosphate  (cytosol)
   Genes: YP_001084211.1

55. Adenylsuccinate lyase (ADSL1r), EC 4.3.2.2
   N6-(1,2-Dicarboxyethyl)-AMP <-> AMP + Fumarate  (cytosol)
   Genes: YP_001085461.1

56. Aspartate 1-decarboxylase (ASP1DC), EC 4.1.1.11, 4.1.1.15
   L-Aspartate + H+ -> Beta-Alanine + CO2  (cytosol)
   Genes: YP_001083865.1

57. L-aspartate oxidase (ASPO2), EC 1.4.1.21
   L-Aspartate + Nicotinamide adenine dinucleotide -> H+ + Iminoaspartate + Nicotinamide adenine dinucleotide - reduced  (cytosol)
   Genes: YP_001083990.2

58. Quinolinate synthase (QULNS), EC 2.5.1.72
   Dihydroxyacetone phosphate + Iminoaspartate -> 2 H2O + Phosphate + Quinolinate + H+  (cytosol)
   Genes: YP_001083759.1

59. Nicotinate-nucleotide diphosphorylase (carboxylating) (NNDPR), EC 2.4.2.19
   2 H+ + 5-Phospho-alpha-D-ribose 1-diphosphate + Quinolinate -> CO2 + Nicotinate D-ribonucleotide + Diphosphate  (cytosol)
   Genes: YP_001083141.1

60. NAPRTase (rev) (NAPRT), EC 2.4.2.11
   H+ + Nicotinate + 5-Phospho-alpha-D-ribose 1-diphosphate <-> Nicotinate D-ribonucleotide + Diphosphate  (cytosol)
   Genes: YP_001086371.1

61. Nicotinate-nucleotide adenylyltransferase (NNATr), EC 2.7.7.1, 2.7.7.18
   ATP + H+ + Nicotinate D-ribonucleotide <-> Deamino-NAD+ + Diphosphate  (cytosol)
   Genes: YP_001085566.1

62. Nicotinate-mononucleotide adenylyltransferase (NADS2), EC 6.3.5.1
   ATP + Deamino-NAD+ + L-Glutamine + H2O -> AMP + L-Glutamate + H+ + Nicotinamide adenine dinucleotide + Diphosphate  (cytosol)
   Genes: YP_001083893.1

63. Nicotinate-nucleotide dimethylbenzimidazole phosphoribosyltransferase (NNDMBRT), EC 2.4.2.21
   5,6-Dimethylbenzimidazole + Nicotinate D-ribonucleotide -> N1-(5-Phospho-alpha-D-ribosyl)-5,6-dimethylbenzimidazole + H+ + Nicotinate  (cytosol)
   Genes: YP_001084689.1

64. Alpha-ribazole 5-phosphate phosphatase (RZ5PP), EC 3.1.3.73
   N1-(5-Phospho-alpha-D-ribosyl)-5,6-dimethylbenzimidazole + H2O -> Phosphate + N1-(alpha-D-ribosyl)-5,6-dimethylbenzimidazole  (cytosol)
   Genes: YP_001084690.1

65. L-aspartate oxidase (ASPO2y), EC 1.4.1.21
   L-Aspartate + Nicotinamide adenine dinucleotide phosphate -> H+ + Iminoaspartate + Nicotinamide adenine dinucleotide phosphate - reduced  (cytosol)
   Genes: YP_001083990.2

66. L-aspartate oxidase (ASPO6), EC 1.4.3.16
   L-Aspartate + O2 -> Hydrogen peroxide + Iminoaspartate  (cytosol)
   Genes: YP_001085545.1

67. Carbamoyl-phosphate synthase (glutamine-hydrolysing) (CBPS), EC 6.3.5.5
   2 ATP + L-Glutamine + H2O + Bicarbonate -> 2 ADP + Carbamoyl phosphate + L-Glutamate + 2 H+ + Phosphate  (cytosol)
   Genes: YP_001085701.1 and YP_001085702.1

68. Aspartate carbamoyltransferase (ASPCT), EC 2.1.3.2
   L-Aspartate + Carbamoyl phosphate -> N-Carbamoyl-L-aspartate + H+ + Phosphate  (cytosol)
   Genes: YP_001084222.2

69. 6-carboxyhexanoate-CoA ligase (CHCOAL), EC 6.2.1.14
   ATP + Coenzyme A + Pimelate -> AMP + Pimeloyl-CoA + Diphosphate  (cytosol)

70. 8-amino-7-oxononanoate synthase (AOXSr), EC 2.3.1.47
   L-Alanine + H+ + Pimeloyl-CoA <-> 8-Amino-7-oxononanoate + CO2 + Coenzyme A  (cytosol)
   Genes: YP_001083847.1

71. Chorismate pyruvate lyase (CHRPL), EC 4.1.3.40
   Chorismate -> 4-Hydroxybenzoate + Pyruvate  (cytosol)
   Genes: YP_001085371.1

72. 3,4-Dihydroxy-2-butanone-4-phosphate synthase (DB4PS), EC 4.1.99.12
   D-Ribulose 5-phosphate -> 3,4-dihydroxy-2-butanone 4-phosphate + Formate + H+  (cytosol)
   Genes: YP_001083863.1 or YP_001086379.1

73. Riboflavin synthase (RBFSa), EC 2.5.1.78, 2.5.1.9
   4-(1-D-Ribitylamino)-5-aminouracil + 3,4-dihydroxy-2-butanone 4-phosphate -> 6,7-Dimethyl-8-(1-D-ribityl)lumazine + 2 H2O + Phosphate + H+  (cytosol)
   Genes: YP_001086380.1

74. Riboflavin synthase (RBFSb), EC 2.5.1.9
   2 6,7-Dimethyl-8-(1-D-ribityl)lumazine + 2 H+ -> 4-(1-D-Ribitylamino)-5-aminouracil + Riboflavin  (cytosol)
   Genes: YP_001083300.2

75. Dihydrofolate:NAD+ oxidoreductase (DHFOR), EC 1.5.1.3
   Folate + H+ + Nicotinamide adenine dinucleotide - reduced -> 7,8-Dihydrofolate + Nicotinamide adenine dinucleotide  (cytosol)
   Genes: YP_001083514.1

76. Erythrose 4-phosphate dehydrogenase (E4PD), EC 1.2.1.72
   D-Erythrose 4-phosphate + H2O + Nicotinamide adenine dinucleotide <-> 4-Phospho-D-erythronate + 2 H+ + Nicotinamide adenine dinucleotide - reduced  (cytosol)
   Genes: YP_001084209.1

77. Erythronate 4-phosphate (4per) dehydrogenase (PERD), EC 1.1.1.290
   4-Phospho-D-erythronate + Nicotinamide adenine dinucleotide <-> H+ + Nicotinamide adenine dinucleotide - reduced + 2-Oxo-3-hydroxy-4-phosphobutanoate  (cytosol)
   Genes: YP_001085656.1

78. FMN adenylyltransferase (FMNAT), EC 2.7.7.2
   ATP + FMN C17H19N4O9P + H+ -> Flavin adenine dinucleotide oxidized + Diphosphate  (cytosol)

79. FMN reductase (FMNRx), EC 1.5.1.-, 1.5.1.36, 1.5.1.39, 1.5.1.41, 1.5.1.42
   FMN C17H19N4O9P + Nicotinamide adenine dinucleotide - reduced -> H+ + Reduced FMN + Nicotinamide adenine dinucleotide  (cytosol)
   Genes: YP_001083116.1 or YP_001083811.1 or YP_001086296.1

80. FMN reductase (FMNRx2), EC 1.5.1.-, 1.5.1.38, 1.5.1.39
   FMN C17H19N4O9P + Nicotinamide adenine dinucleotide phosphate - reduced -> H+ + Reduced FMN + Nicotinamide adenine dinucleotide phosphate  (cytosol)
   Genes: YP_001083116.1

81. FMN reductase  NADPH dependent (FMNRy)
   FMN C17H19N4O9P + Nicotinamide adenine dinucleotide phosphate - reduced -> H+ + Flavin mononucleotide reduced + Nicotinamide adenine dinucleotide phosphate  (cytosol)

82. Folate reductase (FOLR2), EC 1.5.1.3
   Folate + Nicotinamide adenine dinucleotide phosphate - reduced + H+ -> 7,8-Dihydrofolate + Nicotinamide adenine dinucleotide phosphate  (cytosol)
   Genes: YP_001083514.1

83. GTP cyclohydrolase I (GTPCI), EC 3.5.4.16
   GTP + H2O -> 2-Amino-4-hydroxy-6-(erythro-1,2,3-trihydroxypropyl)dihydropteridine triphosphate + Formate + H+  (cytosol)
   Genes: YP_001085387.1

84. Alkaline phosphatase  Dihydroneopterin (AKP1), EC 3.1.3.1
   2-Amino-4-hydroxy-6-(erythro-1,2,3-trihydroxypropyl)dihydropteridine triphosphate + 3 H2O -> Dihydroneopterin + 2 H+ + 3 Phosphate  (cytosol)
   Genes: YP_001085693.1

85. Dihydroneopterin aldolase reversible (DHNPA2r), EC 4.1.2.25
   Dihydroneopterin -> Glycolaldehyde + 6-hydroxymethyl dihydropterin  (cytosol)
   Genes: YP_001085173.1

86. Dihydroneopterin triphosphate pyrophosphatase (DNTPPA), EC 3.6.1.67
   2-Amino-4-hydroxy-6-(erythro-1,2,3-trihydroxypropyl)dihydropteridine triphosphate + H2O -> Dihydroneopterin monophosphate + Diphosphate  (cytosol)
   Genes: YP_001083471.1 or YP_001085311.1

87. Dihydroneopterin monophosphate dephosphorylase (DNMPPA), EC 3.6.1.-
   Dihydroneopterin monophosphate + H2O -> Dihydroneopterin + Phosphate + H+  (cytosol)
   Genes: YP_001083407.1 or YP_001083471.1

88. 6-pyruvoyltetrahydropterin synthase (PTHPS), EC 4.2.3.12
   2-Amino-4-hydroxy-6-(erythro-1,2,3-trihydroxypropyl)dihydropteridine triphosphate -> 6-Pyruvoyl-5,6,7,8-tetrahydropterin + Inorganic triphosphate  (cytosol)
   Genes: YP_001084595.1

89. GTP cyclohydrolase II (GTPCII)
   GTP + 3 H2O -> 2 5 Diamino 6 hydroxy 4 5 phosphoribosylamino pyrimidine + Formate + 2 H+ + Diphosphate  (cytosol)
   Genes: YP_001086106.1 or YP_001086379.1

90. Diaminohydroxyphosphoribosylaminopyrimidine deaminase (DHPPDA)
   2 5 Diamino 6 hydroxy 4 5 phosphoribosylamino pyrimidine + H2O + H+ -> 5-Amino-6-(5'-phosphoribosylamino)uracil + Ammonium  (cytosol)
   Genes: YP_001083298.1

91. 5-amino-6-(5-phosphoribosylamino)uracil reductase (APRAUR), EC 1.1.1.193
   5-Amino-6-(5'-phosphoribosylamino)uracil + H+ + Nicotinamide adenine dinucleotide phosphate - reduced -> 5-Amino-6-(5'-phosphoribitylamino)uracil + Nicotinamide adenine dinucleotide phosphate  (cytosol)
   Genes: YP_001083298.1

92. Pyrimidine phosphatase (PMDPHT), EC 3.1.3.-, 3.1.3.104
   5-Amino-6-(5'-phosphoribitylamino)uracil + H2O -> 4-(1-D-Ribitylamino)-5-aminouracil + Phosphate  (cytosol)
   Genes: YP_001083752.1

93. Isochorismate synthase (ICHORS), EC 5.4.4.2
   Chorismate <-> Isochorismate  (cytosol)
   Genes: YP_001085393.1

94. NAD kinase (NADK), EC 2.7.1.23
   ATP + Nicotinamide adenine dinucleotide -> ADP + H+ + Nicotinamide adenine dinucleotide phosphate  (cytosol)
   Genes: YP_001085308.1

95. Nucleoside-diphosphate kinase (ATP:UDP) (NDPK2), EC 2.7.4.6
   ATP + UDP <-> ADP + UTP  (cytosol)
   Genes: YP_001083553.1

96. CTP synthase  NH3 (CTPS1), EC 6.3.4.2
   ATP + Ammonium + UTP -> ADP + CTP + 2 H+ + Phosphate  (cytosol)
   Genes: YP_001084929.2

97. Nucleoside-diphosphate kinase (ATP:CDP) (NDPK3), EC 2.7.4.6
   ATP + CDP <-> ADP + CTP  (cytosol)
   Genes: YP_001083553.1

98. CTP synthase (glutamine) (CTPS2), EC 6.3.4.2
   ATP + L-Glutamine + H2O + UTP -> ADP + CTP + L-Glutamate + 2 H+ + Phosphate  (cytosol)
   Genes: YP_001084929.2

99. UTP-glucose-1-phosphate uridylyltransferase (irreversible) (GALUi), EC 2.7.7.64, 2.7.7.9
   D-Glucose 1-phosphate + H+ + UTP -> Diphosphate + UDPglucose  (cytosol)
   Genes: YP_001083159.1

100. UDPglucose 6-dehydrogenase (UDPGD), EC 1.1.1.22
   H2O + 2 Nicotinamide adenine dinucleotide + UDPglucose -> UDP-D-glucuronate + 3 H+ + 2 Nicotinamide adenine dinucleotide - reduced  (cytosol)
   Genes: YP_001083160.1

101. Nicotinamidase (NNAM), EC 3.5.1.19
   H2O + Nicotinamide -> Nicotinate + Ammonium  (cytosol)
   Genes: YP_001086269.1 or YP_001086299.1 or YP_001086413.1

102. Orotidine-5'-phosphate decarboxylase (OMPDC), EC 4.1.1.23
   H+ + Orotidine 5'-phosphate -> CO2 + UMP  (cytosol)
   Genes: YP_001084604.1

103. UMP kinase (UMPK), EC 2.7.4.14, 2.7.4.22, 2.7.4.4
   ATP + UMP <-> ADP + UDP  (cytosol)
   Genes: YP_001084600.1 or YP_001085004.1

104. Orotate phosphoribosyltransferase (ORPT), EC 2.4.2.10
   Orotidine 5'-phosphate + Diphosphate <-> Orotate + 5-Phospho-alpha-D-ribose 1-diphosphate  (cytosol)
   Genes: YP_001086331.1

105. Phosphomannomutase (PMANM), EC 5.4.2.8
   D-Mannose 1-phosphate <-> D-Mannose 6-phosphate  (cytosol)
   Genes: YP_001083163.1 or YP_001083921.1

106. Sirohydrochlorin ferrochelatase (SHCHF), EC 4.99.1.4
   Fe2+ + Sirohydrochlorin -> 2 H+ + Siroheme C42H36FeN4O16  (cytosol)
   Genes: YP_001085712.1

107. 5,6,7,8-Tetrahydrofolate:NAD+ oxidoreductase (THFOR1), EC 1.5.1.3
   Folate + 2 H+ + 2 Nicotinamide adenine dinucleotide - reduced -> 2 Nicotinamide adenine dinucleotide + 5,6,7,8-Tetrahydrofolate  (cytosol)
   Genes: YP_001083514.1

108. 5,6,7,8-Tetrahydrofolate:NADP+ oxidoreductase (THFOR2), EC 1.5.1.3
   Folate + 2 H+ + 2 Nicotinamide adenine dinucleotide phosphate - reduced -> 2 Nicotinamide adenine dinucleotide phosphate + 5,6,7,8-Tetrahydrofolate  (cytosol)
   Genes: YP_001083514.1

109. Thiaminase (TMN), EC 3.5.99.2
   H2O + Thiamin -> 4-Amino-5-hydroxymethyl-2-methylpyrimidine + 4-Methyl-5-(2-hydroxyethyl)-thiazole  (cytosol)
   Genes: YP_001086281.1

110. Hydroxymethylpyrimidine kinase (ATP) (HMPK1), EC 2.7.1.49
   4-Amino-5-hydroxymethyl-2-methylpyrimidine + ATP -> 4-Amino-2-methyl-5-phosphomethylpyrimidine + ADP + 2 H+  (cytosol)
   Genes: YP_001083861.1

111. Hydroxyethylthiazole kinase (HETZK), EC 2.7.1.50
   4-Methyl-5-(2-hydroxyethyl)-thiazole + ATP -> 4-Methyl-5-(2-phosphoethyl)-thiazole + ADP + H+  (cytosol)
   Genes: YP_001085124.1

112. Enoylpimeloyl-[ACP] methyl ester reductase (EPMEACPR), EC 1.3.1.10
   Enoylpimeloyl-[acyl-carrier protein] methyl ester + H+ + Nicotinamide adenine dinucleotide phosphate - reduced -> Pimeloyl-[acyl-carrier protein] methyl ester + Nicotinamide adenine dinucleotide phosphate  (cytosol)
   Genes: YP_001083589.1

113. Pimeloyl-[ACP] methyl ester esterase (PMEACPE), EC 3.1.1.85
   H2O + Pimeloyl-[acyl-carrier protein] methyl ester -> Pimeloyl-[acyl-carrier protein] + Methanol + H+  (cytosol)
   Genes: YP_001083845.1

114. 8-amino-7-oxononanoate synthase (AOXSr2), EC 2.3.1.47
   L-Alanine + Pimeloyl-[acyl-carrier protein] + H+ -> 8-Amino-7-oxononanoate + Acyl carrier protein + CO2  (cytosol)
   Genes: YP_001083847.1

115. 3 Hydroxy L kynurenine hydrolase (HKYNH), EC 3.7.1.3
   3 Hydroxy L kynurenine + H2O -> 3 Hydroxyanthranilate C7H7N_c + L-Alanine  (cytosol)
   Genes: YP_001084986.1

116. Cob(I)alamin adenosyltransferase (CBLAT), EC 2.5.1.17
   Cob(I)alamin + ATP + H+ -> Adenosylcobalamin + Inorganic triphosphate  (cytosol)
   Genes: YP_001085886.1

117. Aldehyde dehydrogenase  3 aminopropanal  NAD (ALDD22x), EC 1.2.1.19, 1.2.1.3, 1.2.1.5
   3 Aminopropanal C3H8_c + H2O + Nicotinamide adenine dinucleotide -> Beta-Alanine + H+ + Nicotinamide adenine dinucleotide - reduced  (cytosol)
   Genes: YP_001083961.2